a trans-delta2-cis,cis-delta19,37-C56:3-[acp] (cpd28626) in ModelSEED biochemistry

formula C70H130N3O9PR2S, charge 0; SMILES *[NH2+][C@@H](COP(=O)([O-])OCC(C)(C)[C@@H](O)C(=O)NCCC(=O)NCCSC(=O)/C=C/CCCCCCCCCCCCCCC/C=C\CCCCCCCCCCCCCCCC/C=C\CCCCCCCCCCCCCCCCCC)C(*)=O

Synonyms: trans-D2-cis-cis-D19-37-C56-3-ACPs

MetaCyc trans-D2-cis-cis-D19-37-C56-3-ACPs

Formed in:
- a cis,cis-delta19,37-3-hydroxy-C56:2-[acp] <=> H2O + a trans-delta2-cis,cis-delta19,37-C56:3-[acp] (rxn26657)
Consumed in:
- NADH + H+ + a trans-delta2-cis,cis-delta19,37-C56:3-[acp] <=> NAD + a cis,cis-delta19-37-C56:2-[acp] (rxn26664, EC 1.3.1.10)